Possible Homo sapiens genes, matched automatically to the figure's text: MIF, CCR3, LYN, BTK, SYK

Caption: (A) Mechanism of redox regulation by the thioredoxin (Trx) system. The reduced form of Trx catalyzes the reduction of the disulphide bonds in the target protein. Oxidized thioredoxin is restored to its reduced state by the NADPH-dependent flavoenzyme thioredoxin reductase. (B) Trx1 inhibition of eosinophil activation and chemotaxis. Trx1 can eliminate reactive oxygen species (ROS) produced by eosinophils and directly inhibit the activation of the mitogen-activated protein kinase signal pathway when entering cells. Trx1 regulates Th2 response by inhibiting IL-13 production, which prevents IL-13 from stimulating epithelial cells or fibroblasts to produce eotaxin. In addition, Trx1 blocks the pro-inflammatory effect of the upstream chemokine macrophage migration inhibitory factor, which can directly induce the chemotaxis of eosinophils or promote the production of eotaxin by epithelial cells or fibroblasts to promote eosinophil recruitment. (C) Potential mechanisms of the effects of Trx1 on mast cell degranulation. Crosslinking of the allergen and IgE complex with FcϵRI activates the mast cell degranulation pathway, which then activates Lyn, Syk, Btk, and phospholipase Cγ (PLCγ). Activation of PLCγ eventually activates Ca2+ and protein kinase c (PKC), which contributes to degranulation. ROS induced in FcϵRI-stimulated mast cells activate mast cells by activating PLCγ, Ca2+ influx, and PKC. Accordingly, Trx1 prevents mast cell degranulation by scavenging ROS. The effective catalytic function of βII tryptase secreted by mast cells depends on the existence of normal disulphide bonds in molecules. The Trx1 system selectively reduces the number of disulphide bonds, which then reduces the catalytic activity of βII-tryptase.
Paper: Thioredoxin-1: A Promising Target for the Treatment of Allergic Diseases. Jinquan Wang, et al. Front Immunol. 2022;13:883116. PMC9095844, F1
Pathway figure: Thioredoxin-1: A Promising Target for the Treatment of Allergic Diseases
